Biotin biosynthesis in Syntrophus aciditrophicus (strain SB)

Class: Cofactor biosynthesis

Sub-pathway: biotin from 7,8-diaminononanoate
Step 2 of 2: Biotin synthase, gene bioB (SYNAS_30920), UniProt Q2LY09, EC 2.8.1.6
  (4R,5S)-dethiobiotin + (sulfur carrier)-SH + 2 reduced [2Fe-2S]-[ferredoxin] + 2 S-adenosyl-L-methionine = (sulfur carrier)-H + biotin + 2 5'-deoxyadenosine + 2 L-methionine + 2 oxidized [2Fe-2S]-[ferredoxin] [RHEA:22060]
  Cofactors: [4Fe-4S] cluster, [2Fe-2S] cluster
  Function: Catalyzes the conversion of dethiobiotin (DTB) to biotin by the insertion of a sulfur atom into dethiobiotin via a radical-based mechanism.
  Evidence for the pathway: by sequence model
